AMP-activated protein kinase (AMPK) beyond metabolism
AMP-activated protein kinase (AMPK) beyond metabolism. Toran Sanli, et al. Cancer Biol Ther. 2014 Feb 1;15(2):156-169. PMC3928130

Figure 2. Role of ATM in the DNA damage response. ATM is rapidly phosphorylated (Ser1981) and activated by MRE11 or 53BP1 in response to radiation-induced double stranded DNA breaks. Active ATM in its monomeric state then initiates pathways that regulate cell cycle arrest, DNA repair, or if required apoptosis. Phosphorylation of H2AX on Ser139 by ATM promotes DNA repair signals which are required for survival following radiation, while the substrates Chk2 and p53 can arrest cell cycle progression or the latter can initiate cell death. Abbreviations: ATM, ataxia telangiectasia mutated; MRE11, meiotic recombination 11; NBS1, Nijmegen breakage syndrome 1; 53BP1, p53 binding protein 1; CDC25A, cell division cycle 25A; CDC25C, cell division cycle 25C; CDK2, cyclic-dependent kinase 2; CDC2, cell division control protein 2.

Text mining of the figure suggests these Homo sapiens genes: MRE11, RAD50, ATM, H2AX, CDC25C, CDC25A, CDK2
